ITGAE: innate immunity interactions
Curated in InnateDB. Organism: Homo sapiens.

ITGAE interacts with EED (physical association). two hybrid, PMID 9765275